Relations of Homo sapiens NDUFA5P11 in Comparative Toxicogenomics Database, through Pathway Commons

NDUFA5P11 is affected by S-(1,2-dichlorovinyl)-L-cysteine [PMID 35811015].